# Cytochrome bd-I ubiquinol oxidase complex
Organism: Escherichia coli K-12
Complex Portal accession: CPX-268
Also called: Cytochrome bd-I ubiquinol oxidase; Cytochrome bd-II oxidase

A protein complex integral to the bacterial electron transport chain. Electrons are donated by the oxidation of ubiquinol to ubiquinone and used to reduce molecular oxygen, generating a proton motive force using protons and electrons from opposite sides of the membrane to generate water.

Properties: The oxidase contains three non-covalently bound hemes as cofactors, namely heme b558 functioning as electron acceptor for ubiquinol and hemes b595 and d forming a di-nuclear center to bind and reduce oxygen. The di-heme center is located at the interface of cydA and cydB, cydX may stabilize the di-heme center or it may play a role in its assembly.

Gene Ontology: oxidoreductase activity, acting on diphenols and related substances as donors, oxygen as acceptor (GO:0016682); oxidative phosphorylation (GO:0006119); cytochrome complex (GO:0070069); electron carrier activity (GO:0009055); aerobic electron transport chain (GO:0019646); membrane (GO:0016020)

Components:
1. heme b (CHEBI:26355)
2. iron(3+) (CHEBI:29034)
3. heme d cis-diol (CHEBI:62811)
4. cydA (Cytochrome bd-I ubiquinol oxidase subunit 1, UniProt P0ABJ9)
5. cydB (Cytochrome bd-I ubiquinol oxidase subunit 2, UniProt P0ABK2)
6. cydX (Cytochrome bd-I ubiquinol oxidase subunit X, UniProt P56100)

EC: 7.1.1.7
Rhea reactions: RHEA:40527
Evidence: physical interaction evidence used in manual assertion (ECO:0000353); intact:EBI-9258537